EC 3.1.3.11: fructose-bisphosphatase (BRENDA) (part 11 of 17)
Molecular weight in Bos taurus: 35500 Da (4 * 35500, SDS-PAGE) [Nimmo 1982, Nimmo 1975]; 140000 Da (analytical ultracentrifugation) [Nimmo 1982]; 130000 Da (equilibrium sedimentation) [Geller 1975]; 143000 Da (gel filtration) [Nimmo 1975]; 127000 Da (equilibrium sedimentation) [Byrne 1971]; 130000 Da [Benkovic 1981]
pH optimum in Bos taurus: 7.5 [Liu 1988]; 6.5-7.5 [Geller 1975]; 7.2 [Nimmo 1975]
pH range in Bos taurus: 6.3-10 (pH 6.3: about 30% of maximal activity, pH 10.0: about 45% of maximal activity) [Nimmo 1975]
Thermal stability in Bos taurus: fructose 1,6-diphosphate, Mg2+ and Mn2+ protect against thermal inactivation [Geller 1975]; 50 °C (15 min, 50% loss of activity) [Geller 1975]
Storage in Bos taurus: -20°C, pH 7.5-8.0, 10 mM Tris, 1.0 mM EDTA, 3.0 mM MgSO4 or 20 mM beta-glycerophosphate, 1.0 mM fructose 1,6-diphosphate, stable for many months [Geller 1975]

Protein in Euglena gracilis: A0A0U5BQA3, FBP (A3QSS7) [Ogawa 2015a]; A0A0U4MTX7 [Ogawa 2015b]
Natural substrates and products in Euglena gracilis: D-fructose 1,6-bisphosphate + H2O -> D-fructose 6-phosphate + phosphate [Ogawa 2015a, Ogawa 2015b]
Substrates and products in Euglena gracilis: D-fructose 1,6-bisphosphate + H2O -> D-fructose 6-phosphate + phosphate [Ogawa 2015b]
Metals and ions in Euglena gracilis: Mg2+ required [Ogawa 2015b]
Activators (+) in Euglena gracilis: AMP slight activation at 1 mM [Ogawa 2015b]
Inhibitors (-) in Euglena gracilis: H2O2 (isozyme EgFBPaseI is inhibited by 1 mM H2O2 and recovers when incubated with DTT) [Ogawa 2015a]; isozyme EgFBPaseII is resistant to H2O2 up to concentrations of 1 mM; not inhibited by concentrations of AMP up to 1 mM; not inhibited by concentrations of AMP up to 1 mM [Ogawa 2015a]; D-fructose 2,6-bisphosphate the Lys residue, which is known to be essential for inhibiting Fru 2,6-P2 in gluconeogenic FBPases, is also conserved in EgFBPaseIII at Lys408 [Ogawa 2015b]; H2O2 the activity of EgFBPaseIII is partially inhibited by the H2O2 treatment, but is not reactivated when incubated with DTT, indicating that EgFBPaseIII is nonspecifically oxidized at amino acid residues, but not specifically at Cys residues [Ogawa 2015b]; no inhibition but slight activation by AMP [Ogawa 2015b]
KM in Euglena gracilis: 0.165 mM for D-fructose 1,6-bisphosphate (pH and temperature not specified in the publication) [Ogawa 2015a]; 0.165 mM for D-fructose 1,6-bisphosphate (isozyme EgFBPaseI, pH 8.0, temperature not specified in the publication) [Ogawa 2015a]; 2.2 mM for D-fructose 1,6-bisphosphate (pH and temperature not specified in the publication) [Ogawa 2015a]; 2.2 mM for D-fructose 1,6-bisphosphate (isozyme EgFBPaseII, pH 8.0, temperature not specified in the publication) [Ogawa 2015a]
kcat in Euglena gracilis: 0.17 s-1 for D-fructose 1,6-bisphosphate (pH and temperature not specified in the publication) [Ogawa 2015a]; 0.17 s-1 for D-fructose 1,6-bisphosphate (isozyme EgFBPaseI, pH 8.0, temperature not specified in the publication) [Ogawa 2015a]; 1.08 s-1 for D-fructose 1,6-bisphosphate (pH and temperature not specified in the publication) [Ogawa 2015a]; 1.08 s-1 for D-fructose 1,6-bisphosphate (isozyme EgFBPaseII, pH 8.0, temperature not specified in the publication) [Ogawa 2015a]
kcat/KM in Euglena gracilis: 0.49 mM-1 s-1 for D-fructose 1,6-bisphosphate (isozyme EgFBPaseII, pH 8.0, temperature not specified in the publication) [Ogawa 2015a]; 0.5 mM-1 s-1 for D-fructose 1,6-bisphosphate (pH and temperature not specified in the publication) [Ogawa 2015a]; 1 mM-1 s-1 for D-fructose 1,6-bisphosphate (pH and temperature not specified in the publication) [Ogawa 2015a]; 1.03 mM-1 s-1 for D-fructose 1,6-bisphosphate (isozyme EgFBPaseI, pH 8.0, temperature not specified in the publication) [Ogawa 2015a]
Function in Euglena gracilis: evolution (chloroplastic FBPase isoenzymes are widely distributed in photosynthetic organisms, i.e. bacteria, blue-green and green algae, lichens, and plants) [Ogawa 2015a]; malfunction (EgFBPaseI gene suppression by gene silencing markedly decreases photosynthetic activity and inhibits cell growth) [Ogawa 2015a]; metabolism (the chloroplastic fructose-1,6-bisphosphatase (FBPase) is a late-limiting enzyme in the Calvin cycle) [Ogawa 2015a]; metabolism (the enzyme (EgFBPaseI) is critical for the Calvin cycle in Euglena chloroplasts in order to maintain normal cell growth under photoautotrophic conditions) [Ogawa 2015a]; physiological function (fructose-1,6-bisphophatase catalyzes the breakdown of fructose 1,6-bisphosphate to fructose 6-phosphate and phosphate. Two FBPase isoenzymes are identified in photosynthetic eukaryotic cells: a cytosolic form, a key enzyme in gluconeogenesis, and a chloroplastic form, a rate-limiting enzyme involved in the Calvin cycle) [Ogawa 2015a]; evolution the amino acid sequence of EgFBPaseIII shows low identity (35%) with EgFBPaseI and II, while it shows higher identity of 51-52% with other cytosolic FBPases from plants. EgFBPaseIII has an additional sequence at the N-terminus that other cytosolic FBPases do not possess, this N-terminal region contains no signal peptide or known domain architecture [Ogawa 2015b]; malfunction no significant differences are observed in the production of paramylon in transiently suppressed EgFBPaseIII gene expression cells by RNAi (KD-EgFBPaseIII), but FBPase activity is markedly decreased in KD-EgFBPaseIII cells. Growth of KD-EgFBPaseIII cells is slightly increased compared to control cells [Ogawa 2015b]; metabolism key enzyme in gluconeogenesis and position branch point of carbon partitioning between paramylon and wax ester biosynthesis. The activity of the enzyme (EgFBPaseIII) is not regulated by AMP or reversible redox modulation [Ogawa 2015b]; cytosolic EgFBPaseIII is identical to the neutral FBPase [Ogawa 2015b]; physiological function cytosolic fructose-1,6-bisphosphatase (FBPase) appears to be a key enzyme in gluconeogenesis and position branch point of carbon partitioning between paramylon and wax ester biosynthesis. Euglena gracilis accumulates the storage polysaccharide paramylon, a beta-1,3-glucan, under aerobic conditions. Under anaerobic conditions, the cells degrade paramylon and synthesize wax esters. The activity of EgFBPaseIII is not regulated by AMP or reversible redox modulation Euglena gracilis [Ogawa 2015b]
Localisation in Euglena gracilis: chloroplast [Ogawa 2015a]; cytosol [Ogawa 2015b]
Variants in Euglena gracilis: EgFBPaseI gene suppression by by RNAi gene silencing [Ogawa 2015a]; EgFBPaseII gene suppression by by RNAi gene silencing [Ogawa 2015a]; silencing of EgFBPaseIII by RNAi [Ogawa 2015b]
Subunits in Euglena gracilis: homotetramer (4 * 36900, recombinant His6-tagged isozyme EgFBPaseII, SDS-PAGE) [Ogawa 2015a]; homotetramer (4 * 46300, recombinant His6-tagged isozyme EgFBPaseI, SDS-PAGE) [Ogawa 2015a]; x * 52000, SDS-PAGE [Ogawa 2015b]
Molecular weight in Euglena gracilis: 36900 Da (EgFBPaseII fused with the hexahistidine-tag, SDS-PAGE) [Ogawa 2015a]; 46300 Da (EgFBPaseI fused with the hexahistidine-tag, SDS-PAGE) [Ogawa 2015a]; 190000 Da (about, isozyme EgFBPaseII, gel filtration) [Ogawa 2015a]; 210000 Da (about, isozyme EgFBPaseI, gel filtration) [Ogawa 2015a]; 52000 SDS-PAGE [Ogawa 2015b]
pH optimum in Euglena gracilis: 8.5-9 [Ogawa 2015a]; 9 [Ogawa 2015a]
pH range in Euglena gracilis: 8-9.5 (pH 8.0: about 40% of maximal activity, pH 9-5: about 70% of maximal activity) [Ogawa 2015a]; 8-9.5 (pH 8.0: about 60% of maximal activity, pH 9.5: about 70% of maximal activity) [Ogawa 2015a]
Cloning in Euglena gracilis: expression in Escherichia coli strain BL21 Star (DE3) pLysS [Ogawa 2015a]; gene EgFBPaseI, DNA and amino acid sequence determination and analysis, sequence comparisons and phylogenetic analysis, semi-quantitative RT-PCR expression analysis, recombinant expression of His6-tagged isozyme [Ogawa 2015a]; gene EgFBPaseII, DNA and amino acid sequence determination and analysis, sequence comparisons and phylogenetic analysis, semi-quantitative RT-PCR expression analysis, recombinant expression of His6-tagged isozyme [Ogawa 2015a]; expression in Escherichia coli strain BL21 Star (DE3) pLysS cells [Ogawa 2015b]; gene EgFBPaseIII, semi-quantitative RT-PCR enzyme expression analysis, recombinant expression of His-tagged enzyme in Escherichia coli strain BL21 Star (DE3)pLysS [Ogawa 2015b]
Purification in Euglena gracilis: recombinant His6-tagged isozyme by nickel affinity chromatography [Ogawa 2015a]; recombinant His-tagged enzyme from Escherichia coli strain BL21 Star (DE3)pLysS by metal affinity chromatography [Ogawa 2015b]
Names used in Euglena gracilis: EgFBPaseI [Ogawa 2015a]; EgFBPaseII [Ogawa 2015a]; FBPase [Ogawa 2015a, Ogawa 2015b]; fructose-1,6-bisphosphatase [Ogawa 2015a, Ogawa 2015b]; cytosolic FBPase [Ogawa 2015b]; EgFBPaseIII [Ogawa 2015b]; neutral FBPase [Ogawa 2015b]
KM (mM) in Euglena gracilis: 0.0165 D-fructose 1,6-bisphosphate pH and temperature not specified in the publication [Ogawa 2015b]; 0.0165 D-fructose 1,6-bisphosphate pH 8.0, temperature not specified in the publication, recombinant enzyme [Ogawa 2015b]
Specific activity (µmol/min/mg) in Euglena gracilis: 30.4 pH and temperature not specified in the publication [Ogawa 2015b]
kcat (1/s) in Euglena gracilis: 26.4 D-fructose 1,6-bisphosphate pH and temperature not specified in the publication [Ogawa 2015b]; 26.4 D-fructose 1,6-bisphosphate pH 8.0, temperature not specified in the publication, recombinant enzyme [Ogawa 2015b]
pH Optimum in Euglena gracilis: 7.5 [Ogawa 2015b]; 7.5 recombinant enzyme [Ogawa 2015b]
pH Range in Euglena gracilis: 6 9 activity range, profile overview, recombinant enzyme [Ogawa 2015b]; 6.5 8.5 pH 6.5: about 50% of maximal activity, pH 8.5: about 45% of maximal activity [Ogawa 2015b]
kcat/KM (1/mM/s) in Euglena gracilis: 1590 D-fructose 1,6-bisphosphate pH and temperature not specified in the publication [Ogawa 2015b]; 1600 D-fructose 1,6-bisphosphate pH 8.0, temperature not specified in the publication, recombinant enzyme [Ogawa 2015b]

Protein in Pyrobaculum calidifontis: fbp (A3MSD2) [Aziz 2017]
Natural substrates and products in Pyrobaculum calidifontis: D-fructose 1,6-bisphosphate + H2O -> D-fructose 6-phosphate + phosphate [Aziz 2017]; D-fructose 1,6-bisphosphate + H2O -> D-fructose 6-phosphate + phosphate (key enzyme of the gluconeogenic pathway) [Aziz 2017]
Substrates and products in Pyrobaculum calidifontis: 5-phospho-D-ribosyl diphosphate + H2O -> ? (40.73% activity compared to D-fructose 1,6-bisphosphate) [Aziz 2017]; D-fructose 1,6-bisphosphate + H2O -> D-fructose 6-phosphate + phosphate (preferred substrate) [Aziz 2017]; glyceraldehyde 3-phosphate + H2O -> ? (11.43% of the activity compared to D-fructose 1,6-bisphosphate) [Aziz 2017]; GTP + H2O -> ? (22.9% of the activity compared to D-fructose 1,6-bisphosphate) [Aziz 2017]; purified recombinant Pcal_0111 catalyzes both phosphatase and aldolase reactions with specific activity values of 4 U and 1.3 U, respectively. Although the enzyme can utilize several substrates for dephosphorylation, no phosphatase activity is detected with AMP, UTP, NADP, glucose 6-phosphate, ribose 5-phosphate, riboflavin 5-monophosphate, and pyridoxal 5-phosphate. Varying amounts of phosphatase activity are found when ATP, GTP, ADP, CTP, glyceraldehyde 3-phosphate, fructose 6-phosphate, fructose 1,6-bisphosphate, and phosphoribosyl diphosphate are used as substrates. The highest phosphatase activity is found with fructose 1,6-bisphosphate followed by phosphoribosyl diphosphate. Spectrophotometric coupled enzyme assay as discontinuous assay method, or product phosphate detection by malachite green assay method. Substrate binding residues include Tyr229, Lys232, and Tyr358 [Aziz 2017]; no phosphatase activity could be detected with AMP, UTP, NADP, glucose 6-phosphate, ribose 5-phosphate, riboflavin 5-monophosphate, and pyridoxal 5-phosphate [Aziz 2017]; phosphoribosyl diphosphate + H2O -> ? (40.73% of the activity compared to D-fructose 1,6-bisphosphate) [Aziz 2017]
Metals and ions in Pyrobaculum calidifontis: Mg2+ (activates highly, best at 2 mM MnCl2) [Aziz 2017]; Mg2+ (phosphatase activity is significantly increased in the presence of Mn2+ and Mg2+. In the presence of Mg2+ highest activity is found at 2 mM) [Aziz 2017]; Mn2+ (activates 20fold, best at 0.1 mM MnCl2) [Aziz 2017]; Mn2+ (phosphatase activity is significantly increased in the presence of Mn2+ and Mg2+. 20fold increase in enzyme activity in the presence of 0.1 mM MnCl2 compared to control in which no metal ion is added. In the presence of Mn2+, the highest phosphatase activity is found at a final concentration of 0.1 mM) [Aziz 2017]; residues involved in metal binding include Asp11, His18, Asp52, Asp53, Gln95, Asp132, Asp233, and Glu357 [Aziz 2017]
Inhibitors (-) in Pyrobaculum calidifontis: ADP (1.5 mM, 30% decrease in activity; 30% inhibition at 1.5 mM) [Aziz 2017]; ATP (1.5 mM, 90% decrease in activity; 90% inhibition at 1.5 mM) [Aziz 2017]; EDTA (5 mM, complete inhibition of phosphatase activity; complete inhibition of phosphatase activity by 5 mM EDTA) [Aziz 2017]; no inhibition by AMP; no significant effect of AMP on the phosphatase activity [Aziz 2017]
IC50 in Pyrobaculum calidifontis: 0.75 mM for ATP (pH 8.0, 25°C) [Aziz 2017]; 0.75 mM for ATP (recombinant enzyme, pH 8.0, 60°C) [Aziz 2017]
KM in Pyrobaculum calidifontis: Michaelis-Menten kinetics, from Arrhenius plots, activation energies for phosphatase and aldolase reactions are calculated 46.5 and 75.62 kJ/mol, respectively [Aziz 2017]; 0.059 mM for D-fructose 1,6-bisphosphate (recombinant enzyme, pH 8.0, 55°C) [Aziz 2017]; 0.06 mM for D-fructose 1,6-bisphosphate (pH 8.0, 25°C) [Aziz 2017]
Specific activity in Pyrobaculum calidifontis: 4 µmol/min/mg (pH 8.0, 25°C) [Aziz 2017]; 4.01-4.67 µmol/min/mg (purified recombinant enzyme, substrate D-fructose 1,6-bisphosphate, pH 8.0, 55°C) [Aziz 2017]
Function in Pyrobaculum calidifontis: evolution (the archaeal enzyme belongs to the class V of fructose-1, 6-bisphosphatases. Gene expression of class V FBPase is regulated at the transcription level. The substrate binding residues, including Tyr229, Lys232, and Tyr358, and the residues involved in metal binding, including Asp11, His18, Asp52, Asp53, Gln95, Asp132, Asp233, and Glu357 are completely conserved in all the archaeal FBPases) [Aziz 2017]; metabolism (key enzyme of the gluconeogenic pathway) [Aziz 2017]; the active site of enzyme Pcal_0111 contains a lysine residue which makes Schiff base with carbonyl group of the substrate [Aziz 2017]
Source tissue in Pyrobaculum calidifontis: the facultative aerobe that grows optimally at 90-95°C [Aziz 2017]
Subunits in Pyrobaculum calidifontis: x * 44513, sequence calculation [Aziz 2017]
Molecular weight in Pyrobaculum calidifontis: 44513 Da (calculated from sequence) [Aziz 2017]
pH optimum in Pyrobaculum calidifontis: 8 [Aziz 2017]; 8 (phosphatase activity) [Aziz 2017]
pH range in Pyrobaculum calidifontis: 7.5-10 (pH 7.5: about 50% of maximal activity, pH 10.0: about 40% of maximal activity) [Aziz 2017]
Temperature optimum in Pyrobaculum calidifontis: 100 °C (fructose 1,6-bisphosphatase, the enzyme activity increases linearly with the increase in temperature up to 100°C) [Aziz 2017]; 100 °C (difference in optimal temperature of aldolase and phosphatase activity of the enzyme could be due to difference in heat stabilities of the substrates) [Aziz 2017]
pI in Pyrobaculum calidifontis: 6.16 (sequence calculation) [Aziz 2017]; 6.16 (calculated from sequence) [Aziz 2017]
Thermal stability in Pyrobaculum calidifontis: 80 °C (purified recombinant enzyme, 24 h, completely stable) [Aziz 2017]; 80 °C (no significant change in activity even after 24 h. The enzyme denatures in the presence of ATP) [Aziz 2017]; 90-100 °C (purified recombinant enzyme, half-life is 120 min, no significant change in the circular dichroism spectra of the protein up to 90°C) [Aziz 2017]; 100 °C (half-life: 120 min) [Aziz 2017]
Cloning in Pyrobaculum calidifontis: expression in Escherichia coli [Aziz 2017]; gene Pcal_0111, sequence comparisons, recombinant expression of mostly soluble enzyme in Escherichia coli strain BL21-CodonPlus(DE3)-RIL [Aziz 2017]
Purification in Pyrobaculum calidifontis: recombinant enzyme from Escherichia coli strain BL21-CodonPlus(DE3)-RIL by heat treatment at 80°C for 25 min, nickel affinity chromatography, and dialysis [Aziz 2017]
Names used in Pyrobaculum calidifontis: bifunctional fructose-1,6-bisphosphate aldolase/phosphatase [Aziz 2017]; fructose 1,6-bisphosphatase/aldolase [Aziz 2017]; fructose-1,6-bisphosphate aldolase/phosphatase [Aziz 2017]; cf. EC 4.1.2.13 [Aziz 2017]; Pcal_0111 [Aziz 2017]

Protein in Mammalia: studied in [Gizak 2019]
Natural substrates and products in Mammalia: D-fructose 1,6-bisphosphate + H2O -> D-fructose 6-phosphate + phosphate [Gizak 2019]
Metals and ions in Mammalia: Co2+ (required for catalytic activity of FBP2) [Gizak 2019]; Co2+ (required for catalytic activity of FBP1) [Gizak 2019]; Mg2+ (required for catalytic activity of FBP2) [Gizak 2019]; Mg2+ (required for catalytic activity of FBP1. Presence of glutamic acid at position 69 ensures strong binding of Ca2+ to the muscle FBPase, which in turn disrupts the proper interaction of catalytic divalent cations (e.g. Mg2+) with the substrate in the catalytic site) [Gizak 2019]; divalent cations such as Mg2+, Mn2+, Co2+ or Zn2+ are indispensable for catalysis, while Ca2+ is a strong inhibitor of the muscle FBPase having only minor effect on the liver isoform. Distinct sensitivity of the two isozymes towards effectors [Gizak 2019]; divalent cations such as Mg2+, Mn2+, Co2+ or Zn2+ are indispensable for catalysis while Ca2+ is a strong inhibitor of the muscle FBPase having only minor effect on the liver isoform. Distinct sensitivity of the two isozymes towards effectors [Gizak 2019]; Zn2+ (required for catalytic activity of FBP2) [Gizak 2019]; Zn2+ (required for catalytic activity of FBP1) [Gizak 2019]
Inhibitors (-) in Mammalia: AMP (binding of AMP, and presumably NAD+, stabilizes an inactive, T-state of FBPase) [Gizak 2019]; Ca2+ (slight inhibition of isozyme FBP1. Presence of glutamic acid at position 69 ensures strong binding of Ca2+ to the muscle FBPase, which in turn disrupts the proper interaction of catalytic divalent cations (e.g. Mg2+) with the substrate in the catalytic site. Ectothermal vertebrates FBP2 is significantly less sensitive to Ca2+ than warm-blooded animals being still more sensitive to the cation than FBP1; strong inhibition) [Gizak 2019]; fructose 2,6-bisphosphate [Gizak 2019]; while the inactive T-states of FBP1 and FBP2 are similar, the active R-state of FBP2 adopts the cruciform structure while in the liver enzyme FBP1, the R-state is planar. Distinct sensitivity of the two isozymes towards effectors; while the inactive T-states of FBP1 and FBP2 are similar, the active R-state of FBP2 adopts the cruciform structure, while in the liver enzyme FBP1, the R-state is planar. Distinct sensitivity of the two isozymes towards effectors [Gizak 2019]; NAD+ (binding of AMP, and presumably NAD+, stabilizes an inactive, T-state of FBPase) [Gizak 2019]
Function in Mammalia: evolution (invertebrate genomes contain a single fbp locus. In vertebrates, there are two distinct genes, fbp1 and fbp2, encoding two FBPase isozymes. Liver FBPase (FBP1), the protein product of the fbp1 gene, is expressed mainly in gluconeogenic organs, while muscle FBPase (FBP2), encoded by gene fbp2, is widely expressed in vertebrate cells, not only in glyconeogenic ones (e.g. striated muscle fibres) but also in cells such as neurons which are not thought to synthesize glycogen from carbohydrate precursors. FBP2 is also expressed in cells predominantly producing the liver isozyme, e.g. in the liver itself. In vertebrates, the two FBPase isozymes evolved to play distinct cellular roles) [Gizak 2019]; evolution (invertebrate genomes contain a single fbp locus. In vertebrates, there are two distinct genes, fbp1 and fbp2, encoding two FBPase isozymes. Liver FBPase (FBP1), the protein product of the fbp1 gene, is expressed mainly in gluconeogenic organs, while muscle FBPase (FBP2), encoded by fbp2, is widely expressed in vertebrate cells, not only in glyconeogenic ones (e.g. striated muscle fibres) but also in cells such as neurons which are not thought to synthesize glycogen from carbohydrate precursors. FBP2 is also expressed in cells predominantly producing the liver isozyme, e.g. in the liver itself. In vertebrates, the two FBPase isozymes evolved to play distinct cellular roles) [Gizak 2019]; malfunction (the block of the cell cycle progression by withdrawal of serum from a culture medium which results in a quiescent, G0-like cell stage not only stimulates FBP2 export from nuclei to cytoplasm but also significantly reduces the amount of the enzyme simultaneously elevating the level of mRNA for FBP2) [Gizak 2019]; malfunction (the cells with partially silenced FBP2 expressions are almost 2- and 4-times more viable than, respectively, wild-type cells and cells overexpressing FBP2) [Gizak 2019]; the tertiary structure of each monomer is composed of two domains, a domain containing the substrate binding site (FBP domain) and an allosteric domain which may interact with AMP and NAD+ (AMP domain). Binging of AMP, and presumably NAD+, stabilizes an inactive, T-state of FBPase. Divalent cations such as Mg2+, Mn2+, Co2+ or Zn2+ are indispensable for catalysis while Ca2+ is a strong inhibitor of the muscle FBPase having only minor effect on the liver isoform. While the inactive T-states of FBP1 and FBP2 are similar, the active R-state of FBP2 adopts the cruciform structure while in the liver enzyme, the R-state is planar [Gizak 2019]
Function in Mammalia: the tertiary structure of each monomer is composed of two domains, a domain containing the substrate binding site (FBP domain) and an allosteric domain which may interact with AMP and NAD+ (AMP domain). Binding of AMP, and presumably NAD+, stabilizes an inactive, T-state of FBPase. Divalent cations such as Mg2+, Mn2+, Co2+ or Zn2+ are indispensable for catalysis while Ca2+ is a strong inhibitor of the muscle FBPase having only minor effect on the liver isoform. While the inactive T-states of FBP1 and FBP2 are similar, the active R-state of FBP2 adopts the cruciform structure while in the liver enzyme, the R-state is planar [Gizak 2019]; physiological function (distinct allosteric regulation of isozyme FBP1 and FBP2, detailed overview. FBPases as regulators of nuclear processes) [Gizak 2019]
Localisation in Mammalia: cytosol [Gizak 2019]; cytosol (probably) [Gizak 2019]; in HL-1 cardiomyocytes, nuclear transport of FBP2 is stimulated by norepinephrine acting through beta1 receptors. Inhibition of PI3K results in FBP2 withdrawal from the nuclei of HL-1 cells. FBP2 nuclear localisation and active nucleo-cytoplasmic shuttling of FBP2 in cardiomyocytes [Gizak 2019]; FBP1 nuclear localisation and active nucleo-cytoplasmic shuttling of FBP1, nucleo-cytoplasmic shuttling is impaired during diabetes [Gizak 2019]; nucleus (the mechanism of nuclear import of FBP2 relies on well-defined and studied canonical motif KKKGK. FBP2 accumulates in nuclei upon PKA and PI3K activation and during the S phase of the cell cycle) [Gizak 2019]; nucleus (the mechanism of FBP2 export from nuclei involves the hydrophobic motif LGEFVL (190-195), a hypothetical candidate for nuclear export sequence (NES), located in interface of upper and lower dimer and inaccessible to export machinery) [Gizak 2019]
Source tissue in Mammalia: breast cancer cell [Gizak 2019]; cardiac muscle fiber [Gizak 2019]; HL-1 cell [Gizak 2019]; kidney [Gizak 2019]; kidney cancer cell [Gizak 2019]; KLN205 cell [Gizak 2019]; liver (liver isozyme FBP1) [Gizak 2019]; lung squamous cell carcinoma cell [Gizak 2019]; ubiquitous expression of FBP2, muscle FBPase (FBP2), encoded by gene fbp2, is widely expressed in vertebrate cells, not only in glyconeogenic ones (e.g. striated muscle fibres) but also in cells such as neurons which are not thought to synthesize glycogen from carbohydrate precursors. FBP2 is also expressed in cells predominantly producing the liver isozyme, e.g. in the liver itself [Gizak 2019]; liver FBPase (FBP1) is expressed mainly in gluconeogenic organs [Gizak 2019]; neonate [Gizak 2019]; retina (neonatal retina cell) [Gizak 2019]; skeletal muscle (muscle isozyme FBP2) [Gizak 2019]; skeletal muscle satellite cell [Gizak 2019]
Subunits in Mammalia: homotetramer (4 * 37000, SDS-PAGE) [Gizak 2019]; mammalian FBPases are homotetrameric enzymes with a subunit molecular mass of about 37 kDa. The tertiary structure of each monomer is composed of two domains, a domain containing the substrate binding site (FBP domain) and an allosteric domain which may interact with AMP and NAD+ (AMP domain). Binding of AMP, and presumably NAD+, stabilizes an inactive, T-state of FBPase [Gizak 2019]; mammalian FBPases are homotetrameric enzymes with a subunit molecular mass of about 37 kDa. The tertiary structure of each monomer is composed of two domains, a domain containing the substrate binding site (FBP domain) and an allosteric domain which may interact with AMP and NAD+ (AMP domain). The wild-type FBP1 tetramer exists in at least two distinct quaternary states called R and T. Binding of AMP, and presumably NAD+, stabilizes an inactive, T-state of FBPase [Gizak 2019]
Names used in Mammalia: FBP1 [Gizak 2019]; FBP2 [Gizak 2019]; fructose-1,6-bisphosphatase 1 [Gizak 2019]; fructose-1,6-bisphosphatase 2 [Gizak 2019]

Protein in Gallus gallus: studied in [MacGregor 1982, Annamalai 1977, Han 1976, Benkovic 1981, Han 1993, Dziewulska-Szwajkowska 2004]; FBP2 (Q9I8D3) (muscle isoform) [Zmojdzian 2005]
Substrates and products in Gallus gallus: D-fructose 1,6-diphosphate + H2O -> D-fructose 6-phosphate + phosphate [MacGregor 1982, Annamalai 1977, Han 1976, Benkovic 1981, Han 1993]
Metals and ions in Gallus gallus: Mg2+ (divalent cation required. Mn2+ or Mg2+) [Annamalai 1977]; Mn2+ (divalent cation required. Mn2+ or Mg2+) [Annamalai 1977]
Activators (+) in Gallus gallus: citrate (activates) [Annamalai 1977]; EDTA (activation) [Annamalai 1977]; His (activation) [Annamalai 1977]; NH4+ (activates) [Annamalai 1977]; NH4+ (at pH 7.4, in presence of 5 mM MgCl2, optimal activity at 40-50 mM) [Annamalai 1977]; 1-methylhistidine (1 mM, activates) [Han 1976]; 3-methylhistidine (5 mM, increases activity by 95%) [Han 1976]; alpha-methyl-L-His (5 mM, increases activity by 70%) [Han 1976]; histamine (5 mM, increases activity by about 200%) [Han 1976]; histidinol (5 mM, increases activity by about 200%) [Han 1976]; imidazole (5 mM, increases activity by 65%) [Han 1976]; N-acetyl-L-His (5 mM, increases activity by 75%) [Han 1976]; papain (marked stimulation after treatment with) [Han 1976]; Subtilisin (marked stimulation after treatment with) [Han 1976]; Allicin (activation is more pronounced when assayed with Mn2+ than Mg2+) [Han 1993]
Inhibitors (-) in Gallus gallus: AMP [MacGregor 1982]; AMP (at pH 7.4, 0.0004 mM, complete inhibition) [Annamalai 1977]; AMP (susceptibility of enzyme decreases in complex with aldolase) [Dziewulska-Szwajkowska 2004]; AMP (50% inhibition at 0.00016 mM) [Zmojdzian 2005]
KM in Gallus gallus: 0.0083 mM for fructose 1,6-diphosphate [Annamalai 1977]
Specific activity in Gallus gallus: 22.4 µmol/min/mg (with 5 mM MgCl2) [MacGregor 1982]; 57 µmol/min/mg [Annamalai 1977]; 7.16 µmol/min/mg (pH 9.2) [Han 1976]; 19.05 µmol/min/mg (pH 7.5) [Han 1976]; maximum activity at 0.02 mM D-fructose 1,6-bisphosphate, decrease above. Substrate-inhibition model of reaction [Dziewulska-Szwajkowska 2004]
Localisation in Gallus gallus: nucleus [Zmojdzian 2005]
Source tissue in Gallus gallus: muscle [MacGregor 1982, Benkovic 1981, Dziewulska-Szwajkowska 2004, Zmojdzian 2005]; muscle (breast muscle) [Annamalai 1977]; liver [Benkovic 1981, Han 1993]; cardiac myocyte [Zmojdzian 2005]
Subunits in Gallus gallus: tetramer (4 * 36000, SDS-PAGE) [MacGregor 1982, Annamalai 1977]; enzyme forms a complex with aldolase in 1:1 stoichiometry and a dissociation constant of 0.0038 mM. Interaction decreases sensitivity to inhibitor AMP, but has no effect on pH optimum of enzyme [Dziewulska-Szwajkowska 2004]
Molecular weight in Gallus gallus: 36000 Da (4 * 36000, SDS-PAGE) [MacGregor 1982, Annamalai 1977]; 143000-144000 Da [MacGregor 1982]; 143800 Da (muscle enzyme, equilibrium sedimentation) [Annamalai 1977]
pH optimum in Gallus gallus: 7.1 (in presence of 0.2 mM Mn2+, 0.1 mM EDTA or a mixture of citrate plus 1 mM His) [MacGregor 1982]; 8 (in absence of chelators) [MacGregor 1982]; 7.4-7.6 (in presence of EDTA or citrate) [Annamalai 1977]; 8.2 (in presence of Mn2+ or Mg2+) [Annamalai 1977]; 7.5 (in presence of EDTA or His) [Han 1976]; 8.5 (in absence of chelating agent) [Han 1976]
Thermal stability in Gallus gallus: AMP and fructose 1,6-diphosphate increase thermal stability [Han 1976]

References:
[Liu 1988] Liu, F.; Fromm, H.J. Purification and characterization of fructose-1,6-bisphosphatase from bovine brain (1988), Arch. Biochem. Biophys., 260, 609-615.
[MacGregor 1982] MacGregor, J.S.; Annamalai, A.E.; van Tol, A.; Black, W.J.; Horecker, B.L. Fructose-1,6-bisphosphatase from chicken and rabbit muscle (1982), Methods Enzymol., 90, 340-345.
[Nimmo 1982] Nimmo, H.G.; Tipton, K.F. Fructose-bisphosphatase from ox liver (1982), Methods Enzymol., 90, 330-334.
[Annamalai 1977] Annamalai, A.E.; Tsolas, O.; Horecker, B.L. Crystalline fructose 1,6-bisposphatase from chicken breast muscle (1977), Arch. Biochem. Biophys., 183, 48-56.
[Han 1976] Han, P.F.; Murthy, V.V.; Johnson, J. Chicken liver fructose 1,6-bisphosphatase: purfication and some properties (1976), Arch. Biochem. Biophys., 173, 293-300.
[Geller 1975] Geller, A.M.; Byrne, W.L. Fructose-1,6-diphosphate from bovine liver (1975), Methods Enzymol., 42C, 363-368.
[Nimmo 1975] Nimmo, H.G.; Tipton, K.F. The purification of fructose 1,6-diphosphatase from ox liver and its activation by ethylenediaminetetra-acetate (1975), Biochem. J., 145, 323-334.
[Byrne 1971] Byrne, W.L.; Rajagopalan, G.T.; Griffin, L.D.; Ellis, E.H.; Harris, R.M.; Hochachka, P.; Reid, L.; Geller, A.M. Bovine hepatic fructose 1,6-diphosphatase: purification and properties (1971), Arch. Biochem. Biophys., 146, 118-133.
[Benkovic 1981] Benkovic, S.J.; deMaine, M.M. Mechanism of action of fructose 1,6-bisphosphatase (1981), Adv. Enzymol. Relat. Areas Mol. Biol., 53, 45-82.
[Han 1993] Han, J.; Lawson, L.; Chu, T.C.; Potter, D.; Han, G.; Han, P. Modification of catalytic properties of chicken liver fructose 1,6-bisphosphatase by allicin (1993), Biochem. Mol. Biol. Int., 31, 1007-1015.
[Dziewulska-Szwajkowska 2004] Dziewulska-Szwajkowska, D.; Zmojdzian, M.; Dobryszycki, P.; Kochman, M.; Dzugaj, A. The interaction of FBPase with aldolase: A kinetic and fluorescence investigation on chicken muscle enzymes (2004), Comp. Biochem. Physiol. B, 137B, 115-129.
[Zmojdzian 2005] Zmojdzian, M.; Dziewulska-Szwajkowska, D.; Dzugaj, A. Localization of chicken muscle FBPase in cardiomyocyte nuclei (2005), Comp. Biochem. Physiol. B, 140, 37-43.
[Aziz 2017] Aziz, I.; Rashid, N.; Ashraf, R.; Bashir, Q.; Imanaka, T.; Akhtar, M. Pcal_0111, a highly thermostable bifunctional fructose-1,6-bisphosphate aldolase/phosphatase from Pyrobaculum calidifontis (2017), Extremophiles, 21, 513-521 .
[Ogawa 2015a] Ogawa, T.; Kimura, A.; Sakuyama, H.; Tamoi, M.; Ishikawa, T.; Shigeoka, S. Characterization and physiological role of two types of chloroplastic fructose-1,6-bisphosphatases in Euglena gracilis (2015), Arch. Biochem. Biophys., 575, 61-68 .
[Ogawa 2015b] Ogawa, T.; Kimura, A.; Sakuyama, H.; Tamoi, M.; Ishikawa, T.; Shigeoka, S. Identification and characterization of cytosolic fructose-1,6-bisphosphatase in Euglena gracilis (2015), Biosci. Biotechnol. Biochem., 79, 1957-1964 .
[Gizak 2019] Gizak, A.; Duda, P.; Wisniewski, J.; Rakus, D. Fructose-1,6-bisphosphatase from a glucose metabolism enzyme to multifaceted regulator of a cell fate (2019), Adv. Biol. Regul., 72, 41-50.